Pathway: L-valine biosynthesis
Organism: Burkholderia ambifaria (strain ATCC BAA-244 / DSM 16087 / CCUG 44356 / LMG 19182 / AMMD) (Burkholderia cepacia (strain AMMD))

Class: Amino-acid biosynthesis

Sub-pathway: L-valine from pyruvate
Step 2 of 4: Ketol-acid reductoisomerase (NADP(+)), gene ilvC (Bamb_2301), UniProt Q0BDB6, EC 1.1.1.86
  (2R)-2,3-dihydroxy-3-methylbutanoate + NADP(+) = (2S)-2-acetolactate + NADPH + H(+) [RHEA:22068]
  (2R,3R)-2,3-dihydroxy-3-methylpentanoate + NADP(+) = (S)-2-ethyl-2-hydroxy-3-oxobutanoate + NADPH + H(+) [RHEA:13493]
  Cofactors: Mg(2+)
  Function: Involved in the biosynthesis of branched-chain amino acids (BCAA). Catalyzes an alkyl-migration followed by a ketol-acid reduction of (S)-2-acetolactate (S2AL) to yield (R)-2,3-dihydroxy-isovalerate. In the isomerase reaction, S2AL is rearranged via a Mg-dependent methyl migration to produce 3-hydroxy-3-methyl-2-ketobutyrate (HMKB). In the reductase reaction, this 2-ketoacid undergoes a metal-dependent reduction by NADPH to yield (R)-2,3-dihydroxy-isovalerate.
  Evidence for the pathway: by sequence model
